MNXR148393: (S)-scoulerine, NADPH:oxygen oxidoreductase (methylenedioxy-bridge-forming)

Reaction: (S)-scoulerine (MNXM1302) + H(+) (MNXM1) + O2 (MNXM735438) + NADPH (MNXM738702) = (S)-cheilanthifoline (MNXM1968) + NADP(+) (MNXM5) + 2 H2O (WATER)
Mass and charge balanced.
Compounds:
- (S)-scoulerine (MNXM1302; chebi:17129), C19H21NO4, charge 0, SMILES COC1=CC2=C(C=C1O)[C@@H]1CC3=C(CN1CC2)C(O)=C(OC)C=C3
- H(+) (MNXM1; mnx:PROTON), H, charge 1, SMILES [H+]
- O2 (MNXM735438; chebi:15379), O2, charge 0, SMILES O=O
- NADPH (MNXM738702; chebi:57783), C21H26N7O17P3, charge -4, SMILES NC(=O)C1=CN([C@@H]2O[C@H](COP(=O)([O-])OP(=O)([O-])OC[C@H]3O[C@@H](N4C=NC5=C4N=CN=C5N)[C@H](OP(=O)([O-])[O-])[C@@H]3O)[C@@H](O)[C@H]2O)C=CC1
- (S)-cheilanthifoline (MNXM1968; chebi:16233), C19H19NO4, charge 0, SMILES COC1=CC2=C(C=C1O)[C@@H]1CC3=C(CN1CC2)C1=C(C=C3)OCO1
- NADP(+) (MNXM5; chebi:58349), C21H25N7O17P3, charge -3, SMILES NC(=O)C1=CC=C[N+]([C@@H]2O[C@H](COP(=O)([O-])OP(=O)([O-])OC[C@H]3O[C@@H](N4C=NC5=C4N=CN=C5N)[C@H](OP(=O)([O-])[O-])[C@@H]3O)[C@@H](O)[C@H]2O)=C1
- H2O (WATER; mnx:WATER), H2O, charge 0, SMILES [H]O[H]
EC numbers: 1.14.21.2 (Transferred entry: 1.14.19.65)

The same reaction in each source database:
- ModelSEED rxn02712 ((S)-scoulerine, NADPH:oxygen oxidoreductase (methylenedioxy-bridge-forming); (S)-cheilanthifoline synthase; (S)-scoulerine oxidase (methylenedioxy-bridge-forming); (S)-scoulerine, NADPH:oxygen oxidoreductase; (S)-scoulerine,NADPH:oxygen oxidoreductase (methylenedioxy-bridge-forming); (methylenedioxy-bridge-forming); R03834): 2 H2O + NADP + (S)-Cheilanthifoline = NADPH + O2 + H+ + (S)-Scoulerine
- ModelSEED rxn17124 ((S)-scoulerine,NADPH:oxygen oxidoreductase (methylenedioxy-bridge-forming); (S)-cheilanthifoline synthase; (S)-scoulerine oxidase (methylenedioxy-bridge-forming); (S)-scoulerine, NADPH:oxygen oxidoreductase; (S)-scoulerine, NADPH:oxygen oxidoreductase (methylenedioxy-bridge-forming); (methylenedioxy-bridge-forming); 1.14.21.2-RXN.v): NADPH + O2 + H+ + (S)-Scoulerine = 2 H2O + NADP + (S)-Cheilanthifoline
